Pathway: glycerophospholipid metabolism
Organism: Azorhizobium caulinodans (strain ATCC 43989 / DSM 5975 / JCM 20966 / LMG 6465 / NBRC 14845 / NCIMB 13405 / ORS 571)

Class: Membrane lipid metabolism

Member: Glycerol-3-phosphate dehydrogenase [NAD(P)+], gene gpsA (AZC_0263), UniProt A8IJ80, EC 1.1.1.94
  dihydroxyacetone phosphate + NADH + H(+) => sn-glycerol 3-phosphate + NAD(+) [RHEA:11092]
  dihydroxyacetone phosphate + NADPH + H(+) => sn-glycerol 3-phosphate + NADP(+) [RHEA:11096]
  Location: Cytoplasm
  Function: Catalyzes the reduction of the glycolytic intermediate dihydroxyacetone phosphate (DHAP) to sn-glycerol 3-phosphate (G3P), the key precursor for phospholipid synthesis.
  Evidence for the pathway: by sequence model
